iJN1463: Glyoxylate and dicarboxylate metabolism
Organism: Pseudomonas putida KT2440
11 reactions and 12 genes.

- H+ + Hydroxypyruvate + NADH <-> (R)-Glycerate + NAD+ in the cytosol. Hydroxypyruvate reductase (NADH) (EC 1.1.1.26, 1.1.1.29, 1.1.1.81), encoded by hprA [PP_0762]. Rhea 17906, 17907; KEGG R01388; MetaNetX MNXR100325.
- ATP + (R)-Glycerate -> 3-Phospho-D-glycerate + ADP + H+ in the cytosol. Glycerate kinase (EC 2.7.1.31), encoded by garK [PP_3178]. Rhea 23518, 23519; KEGG R01514; MetaNetX MNXR100328.
- 2-Hydroxy-3-oxopropanoate + H+ + NADH <-> (R)-Glycerate + NAD+ in the cytosol. Tartronate semialdehyde reductase (EC 1.1.1.60), encoded by glxR [PP_4299]. Rhea 18846, 18845; KEGG R01745; MetaNetX MNXR100682.
- Glycine + H2O + O2 -> Glyoxylate + Hydrogen peroxide + Ammonium in the cytosol. Glycine oxidase (EC 1.4.3.19, 1.4.3.3), encoded by thiO [PP_0612]. Rhea 11533, 11532; KEGG R00366; MetaNetX MNXR100352.
- 2 Glyoxylate + H+ -> 2-Hydroxy-3-oxopropanoate + CO2 in the cytosol. Glyoxalate carboligase (EC 4.1.1.47), encoded by gcl [PP_4297]. Rhea 10138, 10139; KEGG R00013; MetaNetX MNXR100303.
- Hydroxypyruvate <-> 2-Hydroxy-3-oxopropanoate in the cytosol. Hydroxypyruvate isomerase (EC 5.3.1.22), encoded by hyi [PP_4298]. Rhea 11955, 11954; KEGG R01394; MetaNetX MNXR100692.
- Glyoxylate + H2O + O2 -> Hydrogen peroxide + H+ + Oxalate in the cytosol. Glyoxylate dehydrogenase (EC 1.2.3.5), no gene assigned. Rhea 14839, 14838; KEGG R00466; MetaNetX MNXR100305.
- Glyoxylate + H+ + NADH -> Glycolate + NAD+ in the cytosol. Glycolate dehydrogenase (NAD) (EC 1.1.1.79, 1.1.1.26, 1.1.1.29), encoded by hprA [PP_0762]. Rhea 18231, 18230; KEGG R00717; MetaNetX MNXR100331.
- Glycolate + O2 -> Glyoxylate + Hydrogen peroxide in the cytosol. Glycolate oxidase (EC 1.1.3.15), encoded by glcD [PP_3745] and glcE [PP_3746] and glcF [PP_3747]. Rhea 25314, 25313; KEGG R00475; MetaNetX MNXR100338.
- Glyoxylate + H+ + NADPH -> Glycolate + NADP+ in the cytosol. Glycolate dehydrogenase (NADP) (EC 1.1.1.79), encoded by ttuD [PP_4300]. Rhea 10995, 10994; KEGG R00465; MetaNetX MNXR100332.
- 2-Phosphoglycolate + H2O -> Glycolate + Phosphate in the cytosol. Phosphoglycolate phosphatase (EC 3.1.3.18), encoded by PP_0416 or gph [PP_1764]. Rhea 14369, 14371; KEGG R01334; MetaNetX MNXR102543.

Genes: gcl, garK, hprA, ttuD, glcD, glcE, glcF, thiO, hyi, PP_0416, gph, glxR